Curated chemical-gene interactions, Comparative Toxicogenomics Database (part 4 of 4)
Organism: Mus musculus

- [Benzo(a)pyrene co-treated with benz(a)anthracene co-treated with benzo(b)fluoranthene co-treated with the compound] results in decreased expression of RRP1 mRNA (PMID 27858113)
- [Benzo(a)pyrene co-treated with benz(a)anthracene co-treated with benzo(b)fluoranthene co-treated with the compound] results in decreased expression of RS1 mRNA (PMID 27858113)
- [Benzo(a)pyrene co-treated with benz(a)anthracene co-treated with benzo(b)fluoranthene co-treated with the compound] results in decreased expression of RS5-8S1 mRNA (PMID 27858113)
- [Benzo(a)pyrene co-treated with benz(a)anthracene co-treated with benzo(b)fluoranthene co-treated with the compound] results in decreased expression of RTP3 mRNA (PMID 27858113)
- [Benzo(a)pyrene co-treated with benz(a)anthracene co-treated with benzo(b)fluoranthene co-treated with the compound] results in decreased expression of RUFY2 mRNA (PMID 27858113)
- [Benzo(a)pyrene co-treated with benz(a)anthracene co-treated with benzo(b)fluoranthene co-treated with the compound] results in decreased expression of S100A14 mRNA (PMID 27858113)
- [Benzo(a)pyrene co-treated with benz(a)anthracene co-treated with benzo(b)fluoranthene co-treated with the compound] results in decreased expression of S100A6 mRNA (PMID 27858113)
- [Benzo(a)pyrene co-treated with benz(a)anthracene co-treated with benzo(b)fluoranthene co-treated with the compound] results in decreased expression of S1PR1 mRNA (PMID 27858113)
- [Benzo(a)pyrene co-treated with benz(a)anthracene co-treated with benzo(b)fluoranthene co-treated with the compound] results in increased expression of SAC3D1 mRNA (PMID 27858113)
- [Benzo(a)pyrene co-treated with benz(a)anthracene co-treated with benzo(b)fluoranthene co-treated with the compound] results in decreased expression of SCD1 mRNA (PMID 27858113)
- [Benzo(a)pyrene co-treated with benz(a)anthracene co-treated with benzo(b)fluoranthene co-treated with the compound] results in increased expression of SCN3B mRNA (PMID 27858113)
- [Benzo(a)pyrene co-treated with benz(a)anthracene co-treated with benzo(b)fluoranthene co-treated with the compound] results in increased expression of SDF4 mRNA (PMID 27858113)
- [Benzo(a)pyrene co-treated with benz(a)anthracene co-treated with benzo(b)fluoranthene co-treated with the compound] results in increased expression of SEC1 mRNA (PMID 27858113)
- [Benzo(a)pyrene co-treated with benz(a)anthracene co-treated with benzo(b)fluoranthene co-treated with the compound] results in increased expression of SELL mRNA (PMID 27858113)
- [Benzo(a)pyrene co-treated with benz(a)anthracene co-treated with benzo(b)fluoranthene co-treated with the compound] results in increased expression of SEMA3C mRNA (PMID 27858113)
- [Benzo(a)pyrene co-treated with benz(a)anthracene co-treated with benzo(b)fluoranthene co-treated with the compound] results in decreased expression of SEPTIN11 mRNA (PMID 27858113)
- [Benzo(a)pyrene co-treated with benz(a)anthracene co-treated with benzo(b)fluoranthene co-treated with the compound] results in decreased expression of SEPTIN3 mRNA (PMID 27858113)
- [Benzo(a)pyrene co-treated with benz(a)anthracene co-treated with benzo(b)fluoranthene co-treated with the compound] results in increased expression of SERP2 mRNA (PMID 27858113)
- [Benzo(a)pyrene co-treated with benz(a)anthracene co-treated with benzo(b)fluoranthene co-treated with the compound] results in increased expression of SERPINA3F mRNA (PMID 27858113)
- [Benzo(a)pyrene co-treated with benz(a)anthracene co-treated with benzo(b)fluoranthene co-treated with the compound] results in increased expression of SERPINA3G mRNA (PMID 27858113)
- [Benzo(a)pyrene co-treated with benz(a)anthracene co-treated with benzo(b)fluoranthene co-treated with the compound] results in increased expression of SERPINB10 mRNA (PMID 27858113)
- [Benzo(a)pyrene co-treated with benz(a)anthracene co-treated with benzo(b)fluoranthene co-treated with the compound] results in increased expression of SERPINB1A mRNA (PMID 27858113)
- [Benzo(a)pyrene co-treated with benz(a)anthracene co-treated with benzo(b)fluoranthene co-treated with the compound] results in increased expression of SERPINE1 mRNA (PMID 27858113)
- [Benzo(a)pyrene co-treated with benz(a)anthracene co-treated with benzo(b)fluoranthene co-treated with the compound] results in decreased expression of SERTAD2 mRNA (PMID 27858113)
- [Benzo(a)pyrene co-treated with benz(a)anthracene co-treated with benzo(b)fluoranthene co-treated with the compound] results in increased expression of SESN2 mRNA (PMID 27858113)
- [Benzo(a)pyrene co-treated with benz(a)anthracene co-treated with benzo(b)fluoranthene co-treated with the compound] results in decreased expression of SETD1B mRNA (PMID 27858113)
- [Benzo(a)pyrene co-treated with benz(a)anthracene co-treated with benzo(b)fluoranthene co-treated with the compound] results in decreased expression of SFI1 mRNA (PMID 27858113)
- [Benzo(a)pyrene co-treated with benz(a)anthracene co-treated with benzo(b)fluoranthene co-treated with the compound] results in decreased expression of SFXN2 mRNA (PMID 27858113)
- [Benzo(a)pyrene co-treated with benz(a)anthracene co-treated with benzo(b)fluoranthene co-treated with the compound] results in decreased expression of SGMS1 mRNA (PMID 27858113)
- [Benzo(a)pyrene co-treated with benz(a)anthracene co-treated with benzo(b)fluoranthene co-treated with the compound] results in decreased expression of SH3D19 mRNA (PMID 27858113)
- [Benzo(a)pyrene co-treated with benz(a)anthracene co-treated with benzo(b)fluoranthene co-treated with the compound] results in decreased expression of SH3PXD2A mRNA (PMID 27858113)
- [Benzo(a)pyrene co-treated with benz(a)anthracene co-treated with benzo(b)fluoranthene co-treated with the compound] results in decreased expression of SHC4 mRNA (PMID 27858113)
- [Benzo(a)pyrene co-treated with benz(a)anthracene co-treated with benzo(b)fluoranthene co-treated with the compound] results in decreased expression of SIGLECH mRNA (PMID 27858113)
- [Benzo(a)pyrene co-treated with benz(a)anthracene co-treated with benzo(b)fluoranthene co-treated with the compound] results in increased expression of SLC19A2 mRNA (PMID 27858113)
- [Benzo(a)pyrene co-treated with benz(a)anthracene co-treated with benzo(b)fluoranthene co-treated with the compound] results in increased expression of SLC25A33 mRNA (PMID 27858113)
- [Benzo(a)pyrene co-treated with benz(a)anthracene co-treated with benzo(b)fluoranthene co-treated with the compound] results in decreased expression of SLC26A10 mRNA (PMID 27858113)
- [Benzo(a)pyrene co-treated with benz(a)anthracene co-treated with benzo(b)fluoranthene co-treated with the compound] results in decreased expression of SLC26A4 mRNA (PMID 27858113)
- [Benzo(a)pyrene co-treated with benz(a)anthracene co-treated with benzo(b)fluoranthene co-treated with the compound] results in increased expression of SLC2A6 mRNA (PMID 27858113)
- [Benzo(a)pyrene co-treated with benz(a)anthracene co-treated with benzo(b)fluoranthene co-treated with the compound] results in increased expression of SLC2A9 mRNA (PMID 27858113)
- [Benzo(a)pyrene co-treated with benz(a)anthracene co-treated with benzo(b)fluoranthene co-treated with the compound] results in increased expression of SLC30A1 mRNA (PMID 27858113)
- [Benzo(a)pyrene co-treated with benz(a)anthracene co-treated with benzo(b)fluoranthene co-treated with the compound] results in increased expression of SLC35G2 mRNA (PMID 27858113)
- [Benzo(a)pyrene co-treated with benz(a)anthracene co-treated with benzo(b)fluoranthene co-treated with the compound] results in decreased expression of SLC45A4 mRNA (PMID 27858113)
- [Benzo(a)pyrene co-treated with benz(a)anthracene co-treated with benzo(b)fluoranthene co-treated with the compound] results in increased expression of SLC46A3 mRNA (PMID 27858113)
- [Benzo(a)pyrene co-treated with benz(a)anthracene co-treated with benzo(b)fluoranthene co-treated with the compound] results in decreased expression of SLC5A12 mRNA (PMID 27858113)
- [Benzo(a)pyrene co-treated with benz(a)anthracene co-treated with benzo(b)fluoranthene co-treated with the compound] results in decreased expression of SLC5A3 mRNA (PMID 27858113)
- [Benzo(a)pyrene co-treated with benz(a)anthracene co-treated with benzo(b)fluoranthene co-treated with the compound] results in increased expression of SLC66A3 mRNA (PMID 27858113)
- [Benzo(a)pyrene co-treated with benz(a)anthracene co-treated with benzo(b)fluoranthene co-treated with the compound] results in decreased expression of SLC8A1 mRNA (PMID 27858113)
- [Benzo(a)pyrene co-treated with benz(a)anthracene co-treated with benzo(b)fluoranthene co-treated with the compound] results in decreased expression of SMARCA5-PS mRNA (PMID 27858113)
- [Benzo(a)pyrene co-treated with benz(a)anthracene co-treated with benzo(b)fluoranthene co-treated with the compound] results in increased expression of SMPD2 mRNA (PMID 27858113)
- [Benzo(a)pyrene co-treated with benz(a)anthracene co-treated with benzo(b)fluoranthene co-treated with the compound] results in decreased expression of SNAP23 mRNA (PMID 27858113)
- [Benzo(a)pyrene co-treated with benz(a)anthracene co-treated with benzo(b)fluoranthene co-treated with the compound] results in increased expression of SNAP47 mRNA (PMID 27858113)
- [Benzo(a)pyrene co-treated with benz(a)anthracene co-treated with benzo(b)fluoranthene co-treated with the compound] results in decreased expression of SNORD123 mRNA (PMID 27858113)
- [Benzo(a)pyrene co-treated with benz(a)anthracene co-treated with benzo(b)fluoranthene co-treated with the compound] results in decreased expression of SNTB1 mRNA (PMID 27858113)
- [Benzo(a)pyrene co-treated with benz(a)anthracene co-treated with benzo(b)fluoranthene co-treated with the compound] results in increased expression of SORD mRNA (PMID 27858113)
- [Benzo(a)pyrene co-treated with benz(a)anthracene co-treated with benzo(b)fluoranthene co-treated with the compound] results in decreased expression of SOX17 mRNA (PMID 27858113)
- [Benzo(a)pyrene co-treated with benz(a)anthracene co-treated with benzo(b)fluoranthene co-treated with the compound] results in increased expression of SOX4 mRNA (PMID 27858113)
- [Benzo(a)pyrene co-treated with benz(a)anthracene co-treated with benzo(b)fluoranthene co-treated with the compound] results in increased expression of SPC25 mRNA (PMID 27858113)
- [Benzo(a)pyrene co-treated with benz(a)anthracene co-treated with benzo(b)fluoranthene co-treated with the compound] results in decreased expression of SPCS2 mRNA (PMID 27858113)
- [Benzo(a)pyrene co-treated with benz(a)anthracene co-treated with benzo(b)fluoranthene co-treated with the compound] results in decreased expression of SPIN1 mRNA (PMID 27858113)
- [Benzo(a)pyrene co-treated with benz(a)anthracene co-treated with benzo(b)fluoranthene co-treated with the compound] results in decreased expression of SPON2 mRNA (PMID 27858113)
- [Benzo(a)pyrene co-treated with benz(a)anthracene co-treated with benzo(b)fluoranthene co-treated with the compound] results in decreased expression of SPTBN1 mRNA (PMID 27858113)
- [Benzo(a)pyrene co-treated with benz(a)anthracene co-treated with benzo(b)fluoranthene co-treated with the compound] results in increased expression of SRGN mRNA (PMID 27858113)
- [Benzo(a)pyrene co-treated with benz(a)anthracene co-treated with benzo(b)fluoranthene co-treated with the compound] results in increased expression of SRPK3 mRNA (PMID 27858113)
- [Benzo(a)pyrene co-treated with benz(a)anthracene co-treated with benzo(b)fluoranthene co-treated with the compound] results in decreased expression of SRRM2 mRNA (PMID 27858113)
- [Benzo(a)pyrene co-treated with benz(a)anthracene co-treated with benzo(b)fluoranthene co-treated with the compound] results in decreased expression of SSB mRNA (PMID 27858113)
- [Benzo(a)pyrene co-treated with benz(a)anthracene co-treated with benzo(b)fluoranthene co-treated with the compound] results in increased expression of SSPN mRNA (PMID 27858113)
- [Benzo(a)pyrene co-treated with benz(a)anthracene co-treated with benzo(b)fluoranthene co-treated with the compound] results in decreased expression of SSR3 mRNA (PMID 27858113)
- [Benzo(a)pyrene co-treated with benz(a)anthracene co-treated with benzo(b)fluoranthene co-treated with the compound] results in decreased expression of ST6GALNAC1 mRNA (PMID 27858113)
- [Benzo(a)pyrene co-treated with benz(a)anthracene co-treated with benzo(b)fluoranthene co-treated with the compound] results in increased expression of ST8SIA4 mRNA (PMID 27858113)
- [Benzo(a)pyrene co-treated with benz(a)anthracene co-treated with benzo(b)fluoranthene co-treated with the compound] results in decreased expression of STAU2 mRNA (PMID 27858113)
- [Benzo(a)pyrene co-treated with benz(a)anthracene co-treated with benzo(b)fluoranthene co-treated with the compound] results in increased expression of STFA1 mRNA (PMID 27858113)
- [Benzo(a)pyrene co-treated with benz(a)anthracene co-treated with benzo(b)fluoranthene co-treated with the compound] results in decreased expression of SYNE2 mRNA (PMID 27858113)
- [Benzo(a)pyrene co-treated with benz(a)anthracene co-treated with benzo(b)fluoranthene co-treated with the compound] results in decreased expression of SYT10 mRNA (PMID 27858113)
- [Benzo(a)pyrene co-treated with benz(a)anthracene co-treated with benzo(b)fluoranthene co-treated with the compound] results in decreased expression of SYT15 mRNA (PMID 27858113)
- [Benzo(a)pyrene co-treated with benz(a)anthracene co-treated with benzo(b)fluoranthene co-treated with the compound] results in decreased expression of TAB2 mRNA (PMID 27858113)
- [Benzo(a)pyrene co-treated with benz(a)anthracene co-treated with benzo(b)fluoranthene co-treated with the compound] results in decreased expression of TAF1 mRNA (PMID 27858113)
- [Benzo(a)pyrene co-treated with benz(a)anthracene co-treated with benzo(b)fluoranthene co-treated with the compound] results in increased expression of TAP1 mRNA (PMID 27858113)
- [Benzo(a)pyrene co-treated with benz(a)anthracene co-treated with benzo(b)fluoranthene co-treated with the compound] results in decreased expression of TBX21 mRNA (PMID 27858113)
- [Benzo(a)pyrene co-treated with benz(a)anthracene co-treated with benzo(b)fluoranthene co-treated with the compound] results in decreased expression of TCEA3 mRNA (PMID 27858113)
- [Benzo(a)pyrene co-treated with benz(a)anthracene co-treated with benzo(b)fluoranthene co-treated with the compound] results in increased expression of TCF19 mRNA (PMID 27858113)
- [Benzo(a)pyrene co-treated with benz(a)anthracene co-treated with benzo(b)fluoranthene co-treated with the compound] results in decreased expression of TCF7L2 mRNA (PMID 27858113)
- [Benzo(a)pyrene co-treated with benz(a)anthracene co-treated with benzo(b)fluoranthene co-treated with the compound] results in decreased expression of TCOF1 mRNA (PMID 27858113)
- [Benzo(a)pyrene co-treated with benz(a)anthracene co-treated with benzo(b)fluoranthene co-treated with the compound] results in increased expression of TDRP mRNA (PMID 27858113)
- [Benzo(a)pyrene co-treated with benz(a)anthracene co-treated with benzo(b)fluoranthene co-treated with the compound] results in increased expression of TEC mRNA (PMID 27858113)
- [Benzo(a)pyrene co-treated with benz(a)anthracene co-treated with benzo(b)fluoranthene co-treated with the compound] results in decreased expression of TECPR1 mRNA (PMID 27858113)
- [Benzo(a)pyrene co-treated with benz(a)anthracene co-treated with benzo(b)fluoranthene co-treated with the compound] results in increased expression of TEF mRNA (PMID 27858113)
- [Benzo(a)pyrene co-treated with benz(a)anthracene co-treated with benzo(b)fluoranthene co-treated with the compound] results in increased expression of TEX11 mRNA (PMID 27858113)
- [Benzo(a)pyrene co-treated with benz(a)anthracene co-treated with benzo(b)fluoranthene co-treated with the compound] results in decreased expression of TFCP2L1 mRNA (PMID 27858113)
- [Benzo(a)pyrene co-treated with benz(a)anthracene co-treated with benzo(b)fluoranthene co-treated with the compound] results in decreased expression of THBS1 mRNA (PMID 27858113)
- [Benzo(a)pyrene co-treated with benz(a)anthracene co-treated with benzo(b)fluoranthene co-treated with the compound] results in decreased expression of THRAP3 mRNA (PMID 27858113)
- [Benzo(a)pyrene co-treated with benz(a)anthracene co-treated with benzo(b)fluoranthene co-treated with the compound] results in decreased expression of THSD4 mRNA (PMID 27858113)
- [Benzo(a)pyrene co-treated with benz(a)anthracene co-treated with benzo(b)fluoranthene co-treated with the compound] results in decreased expression of THSD7A mRNA (PMID 27858113)
- [Benzo(a)pyrene co-treated with benz(a)anthracene co-treated with benzo(b)fluoranthene co-treated with the compound] results in increased expression of THYN1 mRNA (PMID 27858113)
- [Benzo(a)pyrene co-treated with benz(a)anthracene co-treated with benzo(b)fluoranthene co-treated with the compound] results in increased expression of TLCD3B mRNA (PMID 27858113)
- [Benzo(a)pyrene co-treated with benz(a)anthracene co-treated with benzo(b)fluoranthene co-treated with the compound] results in decreased expression of TLN1 mRNA (PMID 27858113)
- [Benzo(a)pyrene co-treated with benz(a)anthracene co-treated with benzo(b)fluoranthene co-treated with the compound] results in decreased expression of TMEFF2 mRNA (PMID 27858113)
- [Benzo(a)pyrene co-treated with benz(a)anthracene co-treated with benzo(b)fluoranthene co-treated with the compound] results in decreased expression of TMEM171 mRNA (PMID 27858113)
- [Benzo(a)pyrene co-treated with benz(a)anthracene co-treated with benzo(b)fluoranthene co-treated with the compound] results in decreased expression of TMEM245 mRNA (PMID 27858113)
- [Benzo(a)pyrene co-treated with benz(a)anthracene co-treated with benzo(b)fluoranthene co-treated with the compound] results in decreased expression of TMEM42 mRNA (PMID 27858113)
- [Benzo(a)pyrene co-treated with benz(a)anthracene co-treated with benzo(b)fluoranthene co-treated with the compound] results in decreased expression of TNC mRNA (PMID 27858113)
- [the compound co-treated with Tobacco Smoke Pollution] results in increased expression of TNF mRNA (PMID 33345606)
- [the compound co-treated with Tobacco Smoke Pollution] results in increased expression of TNF protein (PMID 33345606)
- the compound promotes the reaction [Tobacco Smoke Pollution results in increased expression of TNF mRNA] (PMID 33345606)
- the compound promotes the reaction [Tobacco Smoke Pollution results in increased expression of TNF protein] (PMID 33345606)
- [Benzo(a)pyrene co-treated with benz(a)anthracene co-treated with benzo(b)fluoranthene co-treated with the compound] results in increased expression of TNFRSF10B mRNA (PMID 27858113)
- [Benzo(a)pyrene co-treated with benz(a)anthracene co-treated with benzo(b)fluoranthene co-treated with the compound] results in increased expression of TNFSF10 mRNA (PMID 27858113)
- [Benzo(a)pyrene co-treated with benz(a)anthracene co-treated with benzo(b)fluoranthene co-treated with the compound] results in decreased expression of TOX4 mRNA (PMID 27858113)
- [Benzo(a)pyrene co-treated with benz(a)anthracene co-treated with benzo(b)fluoranthene co-treated with the compound] results in decreased expression of TPK1 mRNA (PMID 27858113)
- [Benzo(a)pyrene co-treated with benz(a)anthracene co-treated with benzo(b)fluoranthene co-treated with the compound] results in decreased expression of TPSB2 mRNA (PMID 27858113)
- [Benzo(a)pyrene co-treated with benz(a)anthracene co-treated with benzo(b)fluoranthene co-treated with the compound] results in increased expression of TRAF3IP3 mRNA (PMID 27858113)
- [Benzo(a)pyrene co-treated with benz(a)anthracene co-treated with benzo(b)fluoranthene co-treated with the compound] results in increased expression of TRIB2 mRNA (PMID 27858113)
- [Benzo(a)pyrene co-treated with benz(a)anthracene co-treated with benzo(b)fluoranthene co-treated with the compound] results in decreased expression of TRIM35 mRNA (PMID 27858113)
- [Benzo(a)pyrene co-treated with benz(a)anthracene co-treated with benzo(b)fluoranthene co-treated with the compound] results in decreased expression of TRP53 mRNA (PMID 27858113)
- the compound promotes the reaction [Benzo(a)pyrene results in increased expression of TRP53 protein] (PMID 22120587)
- [Benzo(a)pyrene co-treated with benz(a)anthracene co-treated with benzo(b)fluoranthene co-treated with the compound] results in increased expression of TRP53INP1 mRNA (PMID 27858113)
- [the compound co-treated with Tobacco Smoke Pollution] results in increased expression of TRPV1 mRNA (PMID 33345606)
- [the compound co-treated with Tobacco Smoke Pollution] results in increased expression of TRPV1 protein (PMID 33345606)
- the compound promotes the reaction [Tobacco Smoke Pollution results in increased expression of TRPV1 mRNA] (PMID 33345606)
- the compound promotes the reaction [Tobacco Smoke Pollution results in increased expression of TRPV1 protein] (PMID 33345606)
- [Benzo(a)pyrene co-treated with benz(a)anthracene co-treated with benzo(b)fluoranthene co-treated with the compound] results in increased expression of TRPV4 mRNA (PMID 27858113)
- [Benzo(a)pyrene co-treated with benz(a)anthracene co-treated with benzo(b)fluoranthene co-treated with the compound] results in increased expression of TSC22D1 mRNA (PMID 27858113)
- [Benzo(a)pyrene co-treated with benz(a)anthracene co-treated with benzo(b)fluoranthene co-treated with the compound] results in increased expression of TSPAN17 mRNA (PMID 27858113)
- [Benzo(a)pyrene co-treated with benz(a)anthracene co-treated with benzo(b)fluoranthene co-treated with the compound] results in decreased expression of TSPAN18 mRNA (PMID 27858113)
- [Benzo(a)pyrene co-treated with benz(a)anthracene co-treated with benzo(b)fluoranthene co-treated with the compound] results in increased expression of TSPAN4 mRNA (PMID 27858113)
- [Benzo(a)pyrene co-treated with benz(a)anthracene co-treated with benzo(b)fluoranthene co-treated with the compound] results in decreased expression of TTC7 mRNA (PMID 27858113)
- [Benzo(a)pyrene co-treated with benz(a)anthracene co-treated with benzo(b)fluoranthene co-treated with the compound] results in decreased expression of TTL mRNA (PMID 27858113)
- [Benzo(a)pyrene co-treated with benz(a)anthracene co-treated with benzo(b)fluoranthene co-treated with the compound] results in decreased expression of TUG1 mRNA (PMID 27858113)
- [Benzo(a)pyrene co-treated with benz(a)anthracene co-treated with benzo(b)fluoranthene co-treated with the compound] results in increased expression of TULP4 mRNA (PMID 27858113)
- [Benzo(a)pyrene co-treated with benz(a)anthracene co-treated with benzo(b)fluoranthene co-treated with the compound] results in decreased expression of TXLNA mRNA (PMID 27858113)
- [Benzo(a)pyrene co-treated with benz(a)anthracene co-treated with benzo(b)fluoranthene co-treated with the compound] results in increased expression of UCP1 mRNA (PMID 27858113)
- [Benzo(a)pyrene co-treated with benz(a)anthracene co-treated with benzo(b)fluoranthene co-treated with the compound] results in decreased expression of UPK1A mRNA (PMID 27858113)
- [Benzo(a)pyrene co-treated with benz(a)anthracene co-treated with benzo(b)fluoranthene co-treated with the compound] results in decreased expression of UPK3A mRNA (PMID 27858113)
- [Benzo(a)pyrene co-treated with benz(a)anthracene co-treated with benzo(b)fluoranthene co-treated with the compound] results in increased expression of USP2 mRNA (PMID 27858113)
- [Benzo(a)pyrene co-treated with benz(a)anthracene co-treated with benzo(b)fluoranthene co-treated with the compound] results in decreased expression of UTP14A mRNA (PMID 27858113)
- [Benzo(a)pyrene co-treated with benz(a)anthracene co-treated with benzo(b)fluoranthene co-treated with the compound] results in decreased expression of UTRN mRNA (PMID 27858113)
- [Benzo(a)pyrene co-treated with benz(a)anthracene co-treated with benzo(b)fluoranthene co-treated with the compound] results in decreased expression of VASH1 mRNA (PMID 27858113)
- [Benzo(a)pyrene co-treated with benz(a)anthracene co-treated with benzo(b)fluoranthene co-treated with the compound] results in decreased expression of VPS16 mRNA (PMID 27858113)
- [Benzo(a)pyrene co-treated with benz(a)anthracene co-treated with benzo(b)fluoranthene co-treated with the compound] results in increased expression of VPS39 mRNA (PMID 27858113)
- [Benzo(a)pyrene co-treated with benz(a)anthracene co-treated with benzo(b)fluoranthene co-treated with the compound] results in increased expression of VRK2 mRNA (PMID 27858113)
- [Benzo(a)pyrene co-treated with benz(a)anthracene co-treated with benzo(b)fluoranthene co-treated with the compound] results in increased expression of VSIR mRNA (PMID 27858113)
- [Benzo(a)pyrene co-treated with benz(a)anthracene co-treated with benzo(b)fluoranthene co-treated with the compound] results in decreased expression of WASL mRNA (PMID 27858113)
- [Benzo(a)pyrene co-treated with benz(a)anthracene co-treated with benzo(b)fluoranthene co-treated with the compound] results in increased expression of WEE1 mRNA (PMID 27858113)
- [Benzo(a)pyrene co-treated with benz(a)anthracene co-treated with benzo(b)fluoranthene co-treated with the compound] results in increased expression of WFDC12 mRNA (PMID 27858113)
- [Benzo(a)pyrene co-treated with benz(a)anthracene co-treated with benzo(b)fluoranthene co-treated with the compound] results in decreased expression of XBP1 mRNA (PMID 27858113)
- [Benzo(a)pyrene co-treated with benz(a)anthracene co-treated with benzo(b)fluoranthene co-treated with the compound] results in decreased expression of XPNPEP2 mRNA (PMID 27858113)
- [Benzo(a)pyrene co-treated with benz(a)anthracene co-treated with benzo(b)fluoranthene co-treated with the compound] results in increased expression of YPEL5 mRNA (PMID 27858113)
- [Benzo(a)pyrene co-treated with benz(a)anthracene co-treated with benzo(b)fluoranthene co-treated with the compound] results in decreased expression of YWHAZ mRNA (PMID 27858113)
- [Benzo(a)pyrene co-treated with benz(a)anthracene co-treated with benzo(b)fluoranthene co-treated with the compound] results in decreased expression of ZFP280D mRNA (PMID 27858113)
- [Benzo(a)pyrene co-treated with benz(a)anthracene co-treated with benzo(b)fluoranthene co-treated with the compound] results in decreased expression of ZFP33B mRNA (PMID 27858113)
- [Benzo(a)pyrene co-treated with benz(a)anthracene co-treated with benzo(b)fluoranthene co-treated with the compound] results in increased expression of ZFP346 mRNA (PMID 27858113)
- [Benzo(a)pyrene co-treated with benz(a)anthracene co-treated with benzo(b)fluoranthene co-treated with the compound] results in increased expression of ZFP365 mRNA (PMID 27858113)
- [Benzo(a)pyrene co-treated with benz(a)anthracene co-treated with benzo(b)fluoranthene co-treated with the compound] results in increased expression of ZFP367 mRNA (PMID 27858113)
- [Benzo(a)pyrene co-treated with benz(a)anthracene co-treated with benzo(b)fluoranthene co-treated with the compound] results in decreased expression of ZFP62 mRNA (PMID 27858113)
- [Benzo(a)pyrene co-treated with benz(a)anthracene co-treated with benzo(b)fluoranthene co-treated with the compound] results in decreased expression of ZFP628 mRNA (PMID 27858113)
- [Benzo(a)pyrene co-treated with benz(a)anthracene co-treated with benzo(b)fluoranthene co-treated with the compound] results in increased expression of ZMAT3 mRNA (PMID 27858113)
- [Benzo(a)pyrene co-treated with benz(a)anthracene co-treated with benzo(b)fluoranthene co-treated with the compound] results in decreased expression of ZMYND15 mRNA (PMID 27858113)
- [Benzo(a)pyrene co-treated with benz(a)anthracene co-treated with benzo(b)fluoranthene co-treated with the compound] results in decreased expression of ZMYND8 mRNA (PMID 27858113)

Effects on cell and tissue processes:
- the compound promotes the reaction [Tobacco Smoke Pollution results in increased apoptotic process], in Lung (PMID 33345606)
- [the compound co-treated with Tobacco Smoke Pollution] results in increased collagen fibril organization, in Lung (PMID 33345606)
- the compound promotes the reaction [Tobacco Smoke Pollution results in increased collagen fibril organization], in Lung (PMID 33345606)
- the compound results in increased DNA modification, in Lung (PMID 26377693)
- [the compound co-treated with Tobacco Smoke Pollution] results in increased leukocyte migration involved in inflammatory response, in Lung (PMID 33345606)
- the compound promotes the reaction [Tobacco Smoke Pollution results in increased leukocyte migration involved in inflammatory response], in Lung (PMID 33345606)

Compound: chrysene (MeSH C031180)
